Transcriptome Analyses Provide Insights into the Auditory Function in Trachemys scripta elegans
Transcriptome Analyses Provide Insights into the Auditory Function in Trachemys scripta elegans. Ningning Lu, et al. Animals (Basel). 2022 Sep;12(18):2410. PMC9495000, F6

Regulatory mechanisms of six genes in the GABAergic synapse pathway (AC: adenylyl cyclase). The genes with high expression in males are shown in different shades of red boxes (fold change increases from light to dark red). The expression levels of genes between males and females in the light red boxes are shown in .

Possible Homo sapiens genes, matched automatically to the figure's text: SLC38A1, GABRG2, GABRR3, GABBR2, KCNJ6
